The Chloroplast Envelope Anion Channel-forming Tic110 (Tic110) Family (TC 1.A.18)
============================================================

Transporter Classification Database family. Class 1: Channels/Pores; subclass 1.A: α-Type Channels. 2 transport systems.

1.A.18.1.1  Protein import-related anion-selective channel, Tic110 Plant chloroplasts Tic110 of Pisum sativum
Substrates: anion
Protein: TIC110 (O24303) - Protein TIC110, chloroplastic - Pisum sativum (Garden pea) (Lathyrus oleraceus) - 2 TMS - Mitochondrion inner membrane / Peripheral membrane protein / Intermembrane side
PMIDs: 8755536

1.A.18.1.2  Tic110 channel protein. The x-ray structure (4.2Å resolution) of Tic110B and C from Cyanidioschyzon merolae is known (Tsai et al., 2013). The C-terminal half of Tic110 posesses a rod-shaped helix-repeat structure that is too flattened and elongated to be a channel. The structure is most similar to the HEAT-repeat motif that functions as scaffolds for protein-protein interactions (Tsai et al., 2013).
Example: Tic110 of Cyanidioschyzon merolae (M1V6H9) [Rhodophyta]
Substrates: anion
Protein: CYME_CMQ342C (M1V6H9) - Similar to chloroplast inner membrane protein Tic110 - Cyanidioschyzon merolae strain 10D - 3 TMS
Structures: 4BM5